MNXR169987: reaction in the MetaNetX namespace

Reaction: an 11beta-hydroxysteroid + NAD(+) = NADH + an 11-oxosteroid
Not balanced or not checked.
Compounds:
- an 11beta-hydroxysteroid (MNXM10699; chebi:35346), C19H31O*, charge 0, SMILES [*]C1CCC2C3CCC4CCCCC4(C)C3[C@@H](O)CC12C
- NAD(+) (MNXM8; chebi:57540), C21H26N7O14P2, charge -1, SMILES NC(=O)C1=CC=C[N+]([C@@H]2O[C@H](COP(=O)([O-])OP(=O)([O-])OC[C@H]3O[C@@H](N4C=NC5=C4N=CN=C5N)[C@H](O)[C@@H]3O)[C@@H](O)[C@H]2O)=C1
- NADH (MNXM10; chebi:57945), C21H27N7O14P2, charge -2, SMILES NC(=O)C1=CN([C@@H]2O[C@H](COP(=O)([O-])OP(=O)([O-])OC[C@H]3O[C@@H](N4C=NC5=C4N=CN=C5N)[C@H](O)[C@@H]3O)[C@@H](O)[C@H]2O)C=CC1
- an 11-oxosteroid (MNXM9672; chebi:47787), C19H29O*, charge 0, SMILES [*]C1CCC2C3CCC4CCCCC4(C)C3C(=O)CC12C

The same reaction in each source database:
- Rhea 53116: an 11beta-hydroxysteroid + NAD(+) = an 11-oxosteroid + NADH + H(+)
